A biochemical reaction

Equation:
n CDP-glycerol + 4-O-[(2R)-1-Glycerophospho]-N-acetyl-beta-D-mannosaminyl-(1->4)-N-acetyl-alpha-D-glucosaminyl-diphospho-ditrans,octacis-undecaprenol <=> n CMP + 4-O-{Poly[(2R)-glycerophospho]-(2R)-glycerophospho}-N-acetyl-beta-D-mannosaminyl-(1->4)-N-acetyl-alpha-D-glucosaminyl-diphospho-ditrans,octacis-undecaprenol

Compounds:
CMP (C00055, C9H14N3O8P)
CDP-glycerol (C00513, C12H21N3O13P2)
4-O-[(2R)-1-Glycerophospho]-N-acetyl-beta-D-mannosaminyl-(1->4)-N-acetyl-alpha-D-glucosaminyl-diphospho-ditrans,octacis-undecaprenol (C21464, C74H125N2O22P3)
4-O-{Poly[(2R)-glycerophospho]-(2R)-glycerophospho}-N-acetyl-beta-D-mannosaminyl-(1->4)-N-acetyl-alpha-D-glucosaminyl-diphospho-ditrans,octacis-undecaprenol (C22411, C74H125N2O22P3(C3H7O5P)n)

Name of this reaction: CDP-glycerol:4-O-[(2R)-1-glycerophospho]-N-acetyl-beta-D-mannosaminyl-(1->4)-N-acetyl-alpha-D-glucosaminyl-diphospho-ditrans,octacis-undecaprenol glycerophosphotransferase
KEGG reaction R12806

Enzymes:
teichoic acid poly(glycerol phosphate) polymerase (EC 2.7.8.12)

Orthologs:
CDP-glycerol glycerophosphotransferase (tagF, K09809)

Comment:
Same as: R12861
